Regulon: LexA regulon
Species: Gloeobacter violaceus PCC 7421
Database: RegPrecise 3
Biological process: SOS response
Effector: DNA damage
Regulator family: LexA
Regulog: LexA - Cyanobacteria
Regulator type: Transcription factor
Regulation mode: repressor
Size: 1 genes in 1 operons
Method: comparative genomics reconstruction; positions are relative to the first gene's start codon

Regulated operons:
- SYNPCC7002_A0856. Site: ACTACGGCTATACT at -45 (score 4.2). Genes: SYNPCC7002_A0856 (gll1134): Conserved hypothetical protein, no COGs.
